Regulon: Zur regulon
Organism: Acidovorax avenae subsp. citrulli AAC00-1
Source: RegPrecise 3
Regulator type: Transcription factor
Regulation mode: repressor
Size: 7 genes in 1 operons
Method: comparative genomics reconstruction; positions are relative to the first gene's start codon
Biological process: Zinc homeostasis
Effector: Zinc ion, (Zn2+)
Regulator family: FUR
Regulator locus tag: Aave_2813
Regulog: Zur - Comamonadaceae

Regulated operons:
- zur-COG2884-COG4591-Aave_2810-PF11736-COG4531-omr. Site: ATAATGCAACACGATTGCATTAA at -50 (score 6.8). Genes: zur (Aave_2813): Zinc uptake regulation protein Zur; COG2884 (Aave_2812): ABC transporter-related protein; COG4591 (Aave_2811): Predicted ABC transport system, permease protein; Aave_2810: Conserved hypothetical protein; PF11736 (Aave_2809): Lipoprotein, putative; COG4531 (Aave_2808): Predicted zinc-binding periplasmic protein; omr (Aave_2807): Predicted zinc-regulated TonB-dependent outer membrane transporter.
